Conceptual model of early perception and signaling triggered by vermicompost‐derived HA in rice plants
Humic Acid Induces an Adaptive Stress Response During Early Signaling in Rice. José Nivaldo de Oliveira Sátiro, et al. Physiol Plant. 2026 Apr 19;178(2). PMC13092416, F8

Conceptual model of early perception and signaling triggered by vermicompost‐derived HA in rice plants. The model illustrates the proposed early events underlying rice root responses to vermicompost‐derived humic acids (HA). Upon contact with the root surface, HA is perceived at the apoplast–plasma membrane interface, triggering rapid activation of membrane‐associated processes, including the stimulation of reactive oxygen species (ROS) production. This transient ROS burst acts as a primary signaling component, functioning as a eustress‐like signal rather than a damaging oxidative event. ROS signaling integrates with hormonal pathways, particularly jasmonic acid, as well as abscisic acid and ethylene, promoting hormone crosstalk and the activation of transcription factor–centered regulatory networks. These transcription factors act as key molecular hubs, translating early ROS–hormone signals into coordinated transcriptional reprogramming and downstream metabolic adjustments that support root growth, developmental plasticity, and enhanced stress preparedness
